Regulon: OxyR regulon
Species: Pseudomonas aeruginosa PAO1
Database: CollecTF
Regulator gene: Q9HTL4, transcriptional regulator

Activated targets (4):
- katB (PA4613), catalase: site ATTGATATTCCTAATCGGCGCGGTGAGGTTTTTCAAT at NC_002516.2:5171801-5171837, Beta-gal reporter assay, EMSA, Visual sequence inspection, PMID 10913087; site ATTGATATTCCTAAT at NC_002516.2:5171823-5171837, ChIP-chip, PMID 22275523
- PA0848, alkyl hydroperoxide reductase: site ATAGGCTGACTCTATCGTGCGAATTGAAATTCGACAT at NC_002516.2:927016-927052, Beta-gal reporter assay, EMSA, Visual sequence inspection, PMID 10913087; site ATAGGCTGACTCTAT at NC_002516.2:927016-927030, ChIP-chip, PMID 22275523
Operon PA0139 to PA0140
  - ahpC (PA0139), alkyl hydroperoxide reductase: site ATAGATTTAGATAATTTCACTGATGGCCTAAATCAAT at NC_002516.2:158084-158120, Beta-gal reporter assay, EMSA, Visual sequence inspection, PMID 10913087; site ATAGATTTAGATAAT at NC_002516.2:158084-158098, ChIP-chip, EMSA, qRT-PCR [RNA], PMID 22275523
  - ahpF (PA0140), alkyl hydroperoxide reductase

Targets with no stated sign (85):
- katA (PA4236), catalase: site ATTGATCTCGCTTAT at NC_002516.2:4753824-4753838, ChIP-chip, PMID 22275523
- oprE (PA0291), anaerobically-induced outer membrane porin OprE: site ATTGGTATTGCTAAT at NC_002516.2:327256-327270, ChIP-chip, PMID 22275523
- PA0962, DNA-binding stress protein: site ATAGGGAGAATCTAT at NC_002516.2:1048126-1048140, ChIP-chip, EMSA, PMID 22275523
- PA1289, hypothetical protein: site AAAGCTGGAAACAAT at NC_002516.2:1401326-1401340, ChIP-chip, PMID 22275523
- PA2146, hypothetical protein: site ATCTTTGAACCCTAT at NC_002516.2:2361539-2361553, ChIP-chip, PMID 22275523
- PA2821, glutathione S-transferase: site ATGAGCCTGGGTTAT at NC_002516.2:3174932-3174946, ChIP-chip, PMID 22275523
- PA3237, hypothetical protein: site ATCGAAGCGCTCTAT at NC_002516.2:3624730-3624744, ChIP-chip, PMID 22275523
- trxA (PA5240), thioredoxin: site ATAGAGACTCTCAAT at NC_002516.2:5900783-5900797, ChIP-chip, EMSA, PMID 22275523
- PA5436, acetyl-CoA carboxylase subunit alpha: site ATAATTATTGATTTT at NC_002516.2:6119869-6119883, ChIP-chip, PMID 22275523
- PA3450, antioxidant protein: site ATAAATTCAGATTTT at NC_002516.2:3856193-3856207, ChIP-chip, PMID 22275523
- mvfR (PA1003), transcriptional regulator MvfR: site ATATTTACCGGTTAT at NC_002516.2:1087459-1087473, ChIP-chip, PMID 22275523
- PA1159, cold-shock protein: site ATGGCGGCTAGCTAT at NC_002516.2:1257468-1257482, ChIP-chip, PMID 22275523
- PA2050, RNA polymerase sigma factor: site AAAAAGAATATTAAT at NC_002516.2:2244307-2244321, ChIP-chip, PMID 22275523
- cynR (PA2054), DNA-binding transcriptional regulator CynR: site ATTGGTCTGGTCTAT at NC_002516.2:2247244-2247258, ChIP-chip, PMID 22275523
- ptxR (PA2258), HTH-type transcriptional regulator PtxR: site ATGGTTTGCAATTAT at NC_002516.2:2487647-2487661, ChIP-chip, PMID 22275523
- ptxS (PA2259), transcriptional regulator PtxS: site ATGGTTTGCAATTAT at NC_002516.2:2487647-2487661, ChIP-chip, PMID 22275523
- PA2359, transcriptional regulator: site AATTTTTTAATCTAT at NC_002516.2:2607071-2607085, ChIP-chip, PMID 22275523
- pvdS (PA2426), extracytoplasmic-function sigma-70 factor: site ATTGACAATCATTAT at NC_002516.2:2722076-2722090, ChIP-chip, EMSA, qRT-PCR [RNA], PMID 22275523
- PA3135, transcriptional regulator: site AAGTGTAGCGCCTAT at NC_002516.2:3517889-3517903, ChIP-chip, PMID 22275523
- PA4902, transcriptional regulator: site ATAGAACTGGTCTAT at NC_002516.2:5500412-5500426, ChIP-chip, PMID 22275523
- PA5029, transcriptional regulator: site ATAGGTTTATATGAT at NC_002516.2:5660239-5660253, ChIP-chip, PMID 22275523
- PA5437, transcriptional regulator: site ATAATTATTGATTTT at NC_002516.2:6119869-6119883, ChIP-chip, PMID 22275523
- PA0717: site ATAGAGCAAGACTAT at NC_002516.2:788778-788792, ChIP-chip, EMSA, PMID 22275523
- PA0984, colicin immunity protein: site ATTTCTAACAACGAT at NC_002516.2:1065886-1065900, ChIP-chip, PMID 22275523
- aprA (PA1249), alkaline metalloproteinase: site AACGGTTTTTATAAT at NC_002516.2:1355392-1355406, ChIP-chip, PMID 22275523
- bdlA (PA1423), biofilm dispersion protein: site ATATTTCCGACGAAT at NC_002516.2:1549800-1549814, ChIP-chip, PMID 22275523
- pvdG (PA2425), pyoverdine biosynthesis protein PvdG: site ATCGCTATCGCCGAT at NC_002516.2:2721786-2721800, ChIP-chip, PMID 22275523
- ppx (PA5241), exopolyphosphatase: site ATAGAGACTCTCAAT at NC_002516.2:5900783-5900797, ChIP-chip, PMID 22275523
- PA0185, ABC transporter permease: site ATTTTTATTATTTAT at NC_002516.2:212243-212257, ChIP-chip, PMID 22275523
- PA0186, ABC transporter: site ATTTTTATTATTTAT at NC_002516.2:212243-212257, ChIP-chip, PMID 22275523
- pntAA (PA0195), NAD(P) transhydrogenase subunit alpha: site ATTAAAAACATTAAT at NC_002516.2:223733-223747, ChIP-chip, qRT-PCR [RNA], PMID 22275523
- PA0326, ABC transporter ATP-binding protein: site ATAGATGCGGCCAAT at NC_002516.2:367240-367254, ChIP-chip, PMID 22275523
- alaS (PA0903), alanine--tRNA ligase: site ATAGTTATTGCCTAT at NC_002516.2:986712-986726, ChIP-chip, PMID 22275523
- aspS (PA0963), aspartate--tRNA ligase: site ATAGGGAGAATCTAT at NC_002516.2:1048126-1048140, ChIP-chip, qRT-PCR [RNA], PMID 22275523
- nadA (PA1004), quinolinate synthetase: site ATATTTACCGGTTAT at NC_002516.2:1087459-1087473, ChIP-chip, PMID 22275523
- PA1054, monovalent cation/H+ antiporter subunit A: site ATAGATTGCGATAAT at NC_002516.2:1141909-1141923, ChIP-chip, PMID 22275523
- cysP (PA1493), sulfate ABC transporter substrate-binding protein: site ATAACGTCGGGTTAT at NC_002516.2:1621381-1621395, ChIP-chip, PMID 22275523
- PA1507, transporter: site ATCGATTTTTTGTAT at NC_002516.2:1637848-1637862, ChIP-chip, PMID 22275523
- PA1541, drug efflux transporter: site ATCGATTGGCTTTTT at NC_002516.2:1679189-1679203, ChIP-chip, EMSA, PMID 22275523
- cynT (PA2053), carbonic anhydrase: site ATTGGTCTGGTCTAT at NC_002516.2:2247244-2247258, ChIP-chip, PMID 22275523
- PA2165, glycogen synthase: site ATTGATATTTGCAAT at NC_002516.2:2390110-2390124, ChIP-chip, PMID 22275523
- rluC (PA2975), ribosomal large subunit pseudouridine synthase C: site ATTGAAGCACTTAAT at NC_002516.2:3332332-3332346, ChIP-chip, PMID 22275523
- snr1 (PA3032), cytochrome C Snr1: site ATAGACTCAGGCTAT at NC_002516.2:3396929-3396943, ChIP-chip, EMSA, PMID 22275523
- PA3136, secretion protein: site AAGTGTAGCGCCTAT at NC_002516.2:3517889-3517903, ChIP-chip, PMID 22275523
- PA3236, glycine betaine-binding protein: site ATCGAAGCGCTCTAT at NC_002516.2:3624730-3624744, ChIP-chip, PMID 22275523
- mqoA (PA3452), malate:quinone oxidoreductase: site ATAAGTTCGGTGAAT at NC_002516.2:3856394-3856408, ChIP-chip, PMID 22275523
- PA3768, metallo-oxidoreductase: site AATGAGAAAATCTAT at NC_002516.2:4225536-4225550, ChIP-chip, PMID 22275523
- rpsG (PA4267), 30S ribosomal protein S7: site ATATAAAAACGCTAT at NC_002516.2:4771742-4771756, ChIP-chip, PMID 22275523
- rpsL (PA4268), 30S ribosomal protein S12: site ATAGCTCCACTGATT at NC_002516.2:4772130-4772144, ChIP-chip, EMSA, PMID 22275523
- lpxC (PA4406), UDP-3-O-[3-hydroxymyristoyl] N-acetylglucosamine deacetylase: site ACTGTTTTCAACAAT at NC_002516.2:4939217-4939231, ChIP-chip, EMSA, PMID 22275523
- nadC (PA4524), nicotinate-nucleotide pyrophosphorylase: site ATCTCTATAATGAAT at NC_002516.2:5067861-5067875, ChIP-chip, PMID 22275523
- mscL (PA4614), large-conductance mechanosensitive channel: site ATTTCTTTTTACGAT at NC_002516.2:5171848-5171862, ChIP-chip, PMID 22275523
- mdlC (PA4901), benzoylformate decarboxylase: site ATAGAACTGGTCTAT at NC_002516.2:5500412-5500426, ChIP-chip, PMID 22275523
- PA5030, major facilitator superfamily transporter: site ATAGGTTTATATGAT at NC_002516.2:5660239-5660253, ChIP-chip, PMID 22275523
- arcD (PA5170), arginine/ornithine antiporter: site ATCGTTGATGCCGAT at NC_002516.2:5820631-5820645, ChIP-chip, PMID 22275523
- PA5291, choline transporter: site ATCGTGATAGCTAAT at NC_002516.2:5955102-5955116, ChIP-chip, PMID 22275523
- PA5370, major facilitator superfamily transporter: site ATTGTTCTCTTTATT at NC_002516.2:6046633-6046647, ChIP-chip, PMID 22275523
- PA0049, hypothetical protein: site ATAGGAAAAGTTGAT at NC_002516.2:65093-65107, ChIP-chip, PMID 22275523
- PA0050, hypothetical protein: site ATAGGAAAAGTTGAT at NC_002516.2:65093-65107, ChIP-chip, PMID 22275523
- tonB2 (PA0197), transporter TonB: site AATTATTTTTGTTAT at NC_002516.2:227262-227276, ChIP-chip, PMID 22275523
- PA0327, hypothetical protein: site ATAGATGCGGCCAAT at NC_002516.2:367240-367254, ChIP-chip, PMID 22275523
- PA0716, hypothetical protein: site ATAAACTACGTAAAT at NC_002516.2:786821-786835, ChIP-chip, PMID 22275523
- PA0861, hypothetical protein: site ATTGCCGCAGCCAAT at NC_002516.2:939883-939897, ChIP-chip, PMID 22275523
- PA0938, hypothetical protein: site ATCATCGGTAGTTAT at NC_002516.2:1028062-1028076, ChIP-chip, EMSA, PMID 22275523
- PA0991: site AGAGGCGGAGGCAAT at NC_002516.2:1072314-1072328, ChIP-chip, PMID 22275523
- PA1198, hypothetical protein: site ATTTGCCTTCTCGAT at NC_002516.2:1299511-1299525, ChIP-chip, PMID 22275523
- PA1383, hypothetical protein: site ATGGCTTTATATAAT at NC_002516.2:1501397-1501411, ChIP-chip, PMID 22275523
- PA1424, hypothetical protein: site ATATTTCCGACGAAT at NC_002516.2:1549800-1549814, ChIP-chip, EMSA, PMID 22275523
- PA1656, hypothetical protein: site AGCTCTTCAGACTAT at NC_002516.2:1803527-1803541, ChIP-chip, PMID 22275523
- PA2044, hypothetical protein: site ATTGATAAAACCTAT at NC_002516.2:2238461-2238475, ChIP-chip, PMID 22275523
- PA2145, hypothetical protein: site ATAGACCCATTCAAT at NC_002516.2:2361245-2361259, ChIP-chip, EMSA, PMID 22275523
- PA2166, hypothetical protein: site ATTGATATTTGCAAT at NC_002516.2:2390110-2390124, ChIP-chip, PMID 22275523
- PA2228, hypothetical protein: site ATAGATTCAGTCTTT at NC_002516.2:2451128-2451142, ChIP-chip, PMID 22275523
- PA2229, hypothetical protein: site ATAGAGAGTACTAAT at NC_002516.2:2451322-2451336, ChIP-chip, PMID 22275523
- PA2594, hypothetical protein: site ATAGATTATTTGAAT at NC_002516.2:2937518-2937532, ChIP-chip, PMID 22275523
- PA2610, hypothetical protein: site ATCGATCTGATCGAT at NC_002516.2:2950941-2950955, ChIP-chip, PMID 22275523
- PA2935, hypothetical protein: site ATCAAACGTATTTAT at NC_002516.2:3291214-3291228, ChIP-chip, PMID 22275523
- PA2936, hypothetical protein: site ATCAAACGTATTTAT at NC_002516.2:3291214-3291228, ChIP-chip, PMID 22275523
- PA3340, hypothetical protein: site ATGGCTTTTTGCTAT at NC_002516.2:3751886-3751900, ChIP-chip, PMID 22275523
- PA3446, NAD(P)H-dependent FMN reductase: site ATAAAAAACATTTAT at NC_002516.2:3852602-3852616, ChIP-chip, PMID 22275523
- PA4523, hypothetical protein: site ATCTCTATAATGAAT at NC_002516.2:5067861-5067875, ChIP-chip, PMID 22275523
- PA5180, hypothetical protein: site ATCGACGTGATCTAT at NC_002516.2:5831805-5831819, ChIP-chip, PMID 22275523
- PA5205, multiple drug resistance protein MarC: site TTTGAAAAAAACTAT at NC_002516.2:5859684-5859698, ChIP-chip, PMID 22275523
- PA5546, hypothetical protein: site ATAGCAAAACTCTAT at NC_002516.2:6240680-6240694, ChIP-chip, PMID 22275523
- PA5547, hypothetical protein: site ATAGCAAAACTCTAT at NC_002516.2:6240680-6240694, ChIP-chip, PMID 22275523
